Candidate Homo sapiens genes, from OCR of the figure and alias matching: TGFB1, CXCL8, CXCL6, IL4, IL13RA2, PPBP, IL13, CXCL13, IL12A, CXCL1, CXCL3, CXCL10, CXCL14, NELFCD, CXCL9, PF4, CXCL2, IL12B, CXCL5, CXCL12, TGFB3, CXCL11, TGFB2

Caption: Hypothetical scheme for the development of Th2 type asthma phenotypes. When allergens are inhaled, airway dendritic cells (DCs) present allergens to effector Th2 cells, which produce cytokines, such as IL-4 and IL-13 (A). These cytokines induce lung infiltration of inflammatory cells, including eosinophils (eosinophilic inflammation), via chemokine actions (B). Recruited macrophages (M2 phenotype) and eosinophils produce TGF-β, which induces lung fibrosis and inhibits airway hyperresponsiveness (C). IL-13 also induces the production of IL-12 from DCs, possibly via IL-13Rα2-mediated signaling, and effector Th1 cells are generated via the IL-12-IL-12Rβ2-STAT4-mediated pathway (D). IFN-γ produced by effector Th1 cells induces lung infiltration of inflammatory cells other than eosinophils (non-eosinophilic inflammation) via chemokine actions (E). Recruited macrophages (M1 phenotype) produce mediators that inhibit the action of TGF-β, which results in the enhancement of airway hyperresponsiveness (F).
Paper: IL-12-STAT4-IFN-γ axis is a key downstream pathway in the development of IL-13-mediated asthma phenotypes in a Th2 type asthma model. You-Sun Kim, et al. Exp Mol Med. 2010 Aug 31;42(8):533-546. PMC2928926, F7
Pathway figure: Hypothetical scheme for the development of Th2 type asthma phenotypes
